15 kDa selenoprotein (gene SEP15, UniProt O60613, HMDBP10717, locus 1p31)

Organism: Homo sapiens
Location: Endoplasmic reticulum lumen
General function: Involved in selenium binding
Specific function: May be involved in redox reactions associated with the formation of disulfide bonds. May contribute to the quality control of protein folding in the endoplasmic reticulum
Domains: Sep15_SelM (PF08806)

Associated metabolites
Selenium; Selenocysteine

References
PMID 15489334, PMID 16710414, PMID 17974005, PMID 9535873, PMID 10945981, PMID 11278576